Regulon: UlaR regulon
Organism: Edwardsiella tarda EIB202
Source: RegPrecise 3
Regulator type: Transcription factor
Regulation mode: repressor
Size: 9 genes in 2 operons
Method: comparative genomics reconstruction; positions are relative to the first gene's start codon
Biological process: Ascorbate utilization
Effector: Ascorbate-6-phosphate
Regulator family: DeoR
Regulator locus tag: ETAE_3289
Regulog: UlaR - Enterobacteriales

Regulated operons:
Operon ETAE_3291-ulaG-ulaR
  Site: CTAGCAATCGTTAAAAATCA at -75 (score 4.2)
  ETAE_3291: hypothetical protein
  ulaG (ETAE_3290): Probable L-ascorbate-6-phosphate lactonase UlaG (EC 3.1.1.-) (L-ascorbate utilization protein G)
  ulaR (ETAE_3289): Ascorbate utilization transcriptional regulator UlaR, DeoR family
Operon ulaA-ulaB-ulaC-ulaD-ulaE-ulaF
  Site: TGATTTTTAACGATTGCTAG at -96 (score 4.2)
  ulaA (ETAE_3292): Ascorbate-specific PTS system, EIIC component
  ulaB (ETAE_3293): Ascorbate-specific PTS system, EIIB component (EC 2.7.1.69)
  ulaC (ETAE_3294): Ascorbate-specific PTS system, EIIA component (EC 2.7.1.-)
  ulaD (ETAE_3295): 3-keto-L-gulonate-6-phosphate decarboxylase UlaD (EC 4.1.1.85) (L-ascorbate utilization protein D)
  ulaE (ETAE_3296): L-ribulose-5-phosphate 3-epimerase UlaE (EC 5.1.3.22) (L-ascorbate utilization protein E)
  ulaF (ETAE_3297): L-ribulose-5-phosphate 4-epimerase UlaF (EC 5.1.3.4) (L-ascorbate utilization protein F)
